CMP-3-deoxy-D-manno-octulosonate biosynthesis in Burkholderia mallei (strain NCTC 10247)

Class: Nucleotide-sugar biosynthesis

Sub-pathway: CMP-3-deoxy-D-manno-octulosonate from 3-deoxy-D-manno-octulosonate and CTP
Step 1 of 1: 3-deoxy-manno-octulosonate cytidylyltransferase, gene kdsB (BMA10247_2153), UniProt A3MN47, EC 2.7.7.38
  3-deoxy-alpha-D-manno-oct-2-ulosonate + CTP = CMP-3-deoxy-beta-D-manno-octulosonate + diphosphate [RHEA:23448]
  Location: Cytoplasm
  Function: Activates KDO (a required 8-carbon sugar) for incorporation into bacterial lipopolysaccharide in Gram-negative bacteria.
  Evidence for the pathway: by sequence model
